Reactions and enzymes of one metabolic pathway
- nitrite reductase (NO-forming) (EC 1.7.2.1); hydroxylamine dehydrogenase (EC 1.7.2.6); sulfite oxidase (EC 1.8.3.1) [Homo sapiens SUOX; Mus musculus Suox; Arabidopsis thaliana SOX]: nitric oxide + H2O + ferricytochrome c = nitrite + ferrocytochrome c + 2 H+
   note: natural substrates, protein
   ids: KEGG R00783; BRENDA BR48041
Gene names in square brackets are Swiss-Prot proteins with that EC number.

Pathway: denitrification (BRENDA pathway; reactions matched in BKMS-react)